Cmc1 (MGI:MGI:1915149)
GO-CAM causal activity model. Organism: Mus musculus.

Annotated activities:
- Cmc1 has no recorded biological process [GO_REF:0000015]
- Cmc1 has no recorded molecular function [GO_REF:0000015]
Other statements:
- Cmc1 (located in mitochondrion) [PMID 18614015]